Imam2011_RhodobacterSphaeroides_MetabolicNetwork (BioModels MODEL1106220000): Galactose metabolism
Organism: Cereibacter sphaeroides
1 reaction and 4 genes.

1. UDP-galactose 4-epimerase (RXN0352)
   UDP-glucose <=> UDP-D-galactose  (cytosol)
   Genes: RSP_0159 or RSP_0520 or RSP_3989 or RSP_0652